Possible Homo sapiens genes, matched automatically to the figure's text: RHOG, CDC42, RAC3, ROCK1, RAC2, MLC1, RHOD, RAC1

Caption: Model of signal transduction and cross-talks of the Rho–ROCK pathway in the neurite remodeling. p160ROCK is activated downstream of Rho in response to agonist stimulation, and in turn induces the actomyosin-based contractility and the disassembly of the microtubules and the intermediate filaments, leading to the neurite retraction. p160ROCK also transmits a negative signal to the Cdc42/Rac pathways and suppresses the neurite outgrowth by tonically inhibiting their actions. The activation of the cAMP–A kinase pathway is likely to inhibit the Rho–ROCK pathway and to release the suppression of neurite outgrowth. Disassembly of intermediate filaments may be caused by direct phosphorylation by p160ROCK at specific amino acid residue(s) of this cytoskeletal proteins as shown for GFAP () or may well be a secondary consequence of ROCK's effect on the actomyosin system.
Paper: Molecular Dissection of the Rho-associated Protein Kinase (p160ROCK)-regulated Neurite Remodeling in Neuroblastoma N1E-115 Cells . Masaya Hirose, et al. J Cell Biol. 1998 Jun 29;141(7):1625-1636. PMC2133015, F12
Pathway figure: Model of signal transduction and cross-talks of the Rho–ROCK pathway in the neurite remodeling
